Organism: Bos taurus
Type: enzyme
General function: Involved in sodium:potassium-exchanging ATPase activity

Associated metabolites
Potassium; Sodium

Protein: ATP1B4 protein (gene ATP1B4, UniProt A7MB71, BMDBP02279, locus Xq24)